interferon induced transmembrane protein 1
KEGG ortholog K19831
Symbol: IFITM1, CD225

## Pathways
  B cell receptor signaling pathway (map04662)

## Functional classification
  KEGG Orthology (KO) > Brite Hierarchies > Protein families: signaling and cellular processes > Transporters
  KEGG Orthology (KO) > Brite Hierarchies > Protein families: signaling and cellular processes > Exosome
  KEGG Orthology (KO) > Brite Hierarchies > Protein families: signaling and cellular processes > CD molecules
  Transporters > Other transporters > Accessory factors involved in transport
  Exosome > Exosomal proteins > Exosomal proteins of colorectal cancer cells
  CD molecules > Proteins

## Genes in model organisms
  Homo sapiens (human): IFITM1
  Mus musculus (house mouse): Ifitm1
  Rattus norvegicus (rat): Ifitm1

## Cross-references
  TC: 8.A.58.1.1

## References
  Reid LE et al. A single DNA response element can confer inducibility by both alpha- and gamma-interferons. Proc Natl Acad Sci U S A 86:840-4 (1989) PMID:2492664
  Lu J et al. The IFITM proteins inhibit HIV-1 infection. J Virol 85:2126-37 (2011) doi:10.1128/JVI.01531-10
  Brass AL et al. The IFITM proteins mediate cellular resistance to influenza A H1N1 virus, West Nile virus, and dengue virus. Cell 139:1243-54 (2009) doi:10.1016/j.cell.2009.12.017
